932 (SBML model, repository marinaEM/Hipathia_IFN1_Renin-Angiotensin_analysis) (part 2 of 2)

Organism: Homo sapiens

- AGTR1_cell_active: level 1 if sa23 = 1 and csa9 = 0 or sa26 = 1 and sa69 = 0 or sa26 = 1 and sa24 = 0 or (sa23 = 1 or sa63 = 1 or sa51 = 1) and sa26 = 1; otherwise 0
   inputs: MAS1:AGTR1_complex (inhibits), angiotensin_space_II_simple_molecule_cell (activates), AGTR1_cell (activates), Losartan_drug (inhibits), angiotensin_space_1-7_simple_molecule_cell (inhibits), angiotensin_space_IV_simple_molecule (activates), angiotensin_space_A_simple_molecule (activates)
   PMID 15809376, PMID 24530803, PMID 29928987, PMID 26497614, PMID 17138938, PMID 32333398
   The G-protein-coupled receptor Mas, encoded by the Mas proto-oncogene, has been identified as an endogenous receptor for the heptapeptide angiotensin-(1-7); however, the receptor is also suggested to be involved in actions of angiotensin II. The study tested whether this could be mediated indirectly through an interaction with the angiotensin II type 1 receptor, AT1. In transfected mammalian cells, Mas was not activated by angiotensin II; however, AT1 receptor-mediated, angiotensin II-induced production of inositol phosphates and mobilization of intracellular Ca2+ was diminished by 50% after c
- neurodegeneration_phenotype: level 1 if sa156 = 0; otherwise 0
   inputs: LNPEP_cell_active (inhibits)
   PMID 32127770
   Ang IV acts via angiotensin receptor type 4 to mediate protective mechanisms in neurodegenerative diseases. PMID:32127770
- ACE2_cell: level 1 if sa165 = 0 or sa168 = 1 and sa54 = 1 or sa168 = 1 and sa202 = 0 and sa203 = 0 or (sa169 = 1 or sa201 = 1) and sa168 = 1 and sa38 = 0; otherwise 0
   inputs: SARS-CoV-2_space_infection_phenotype (inhibits), ACE2_gene (activates), aging_phenotype (activates), hypertension_phenotype (inhibits), _space_Diabetes_space_mellitus,_space_type_space_II_phenotype (inhibits), estradiol_simple_molecule (activates), S (inhibits), Calcitriol_simple_molecule_cell (activates)
   PMID 32408336, PMID 32432657, PMID 19034303, PMID 18403595, PMID 26562171, PMID 28944831
   By using quantitative translatome and proteomics the authors found that the protein level of ACE2 is mildly reduced after infection. PMID:32408336 We found age-dependent ACE2 gene expression in nasal epithelium. ACE2 gene expression was lowest (mean log2 counts per million, 2.40; 95% CI, 2.07-2.72) in younger children (n = 45) and increased with age, with mean log2 counts per million of 2.77 (95% CI, 2.64-2.90) for older children (n = 185), 3.02 (95% CI, 2.78-3.26) for young adults (n = 46), and 3.09 (95% CI, 2.83-3.35) for adults (n = 29). PMID:32432657 The present study explored the signalin
- thrombosis_phenotype: level 1 if sa27 = 0 or sa140 = 1; otherwise 0
   inputs: MAS1_cell_active (inhibits), AGTR1_cell_active (activates)
   PMID 18026570, PMID 23884911
   Ang-(1-7) inhibited thrombus formation in Mas+/+ mice. This effect was abolished in Mas-/-mice. PMID:18026570 ACE2 alternatively converts angiotensin (Ang) II into Ang-(1-7) and Ang I into Ang-(1-9). The study investigated the influence of Ang-(1-9) on stasis-induced venous thrombosis in the rat. The contribution of coagulation and fibrinolytic systems, angiotensin receptor type 1 (AT1) and MAS receptor in the mode of Ang-(1-9) action was also determined. Ang-(1-9) enhanced thrombosis development, decreased plasma concentration of tissue plasminogen activator and increased the level of its inh
- angiotensin_space_1-5_simple_molecule: level 1 if sa24 = 1 and sa100 = 1; otherwise 0
   inputs: angiotensin_space_1-7_simple_molecule_cell (activates), ACE_cell_active (activates)
   PMID 10969042
   Incubation of Ang1-9 with ACE in vitro generated Ang1-7 and Ang1-5, apparently by sequential cleavage of C-terminal dipeptides. PMID:10969042
- inflammatory_space_response_phenotype: level 1 if sa27 = 0 or sa140 = 1 or sa156 = 0 or sa50 = 0; otherwise 0
   inputs: MAS1_cell_active (inhibits), AGTR1_cell_active (activates), LNPEP_cell_active (inhibits), MRGPRD_cell_active (inhibits)
   PMID 30918468, PMID 30404071, PMID 27038740, PMID 30918468
   The study evaluated the effects of angiotensin-(1-7) (Ang-(1-7)) and the novel renin-angiotensin system (RAS) peptide, alamandine, on resting (M0), proinflammatory M(LPS+IFN-gamma), and anti-inflammatory M(IL-4) macrophage phenotypes in vitro, as well as on specific immune cell populations and macrophage subsets into the pleural cavity of LPS-induced pleurisy in mice. The results showed that Ang-(1-7) and alamandine, through Mas and MrgD receptors, respectively, do not affect M0 macrophages but reduce the proinflammatory TNF-alpha, CCL2, and IL-1beta transcript expression levels in LPS+IFN-gam
- REN: level 1 if sa37 = 0; otherwise 0
   inputs: Calcitriol_simple_molecule_nucleus (inhibits)
   PMID 12122115
   In wild-type mice, inhibition of 1,25-dihydroxyvitamin D(3) [1,25(OH)(2)D(3)] synthesis also led to an increase in renin expression, whereas 1,25(OH)(2)D(3) injection led to renin suppression. PMID:12122115
- MRGPRD_cell_active: level 1 if sa94 = 1 and sa49 = 1 or sa94 = 1 and sa24 = 1; otherwise 0
   inputs: MRGPRD_cell (activates), alamandine_simple_molecule (activates), angiotensin_space_1-7_simple_molecule_cell (activates)
   PMID 23446738, PMID 27217404
   To further address the role of MrgD in the alamandine effects, binding and functional studies in human MrgD-transfected cells were performed. Fluorescent-labeled alamandine specifically binds to MrgD-stably CHO cells transfected with human proteins. PMID:23446738 Angiotensin (Ang)-(1-7) has cardiovascular protective effects and is the opponent of the often detrimental Ang II within the renin-angiotensin system. The study aimed to identify a second messenger stimulated by Ang-(1-7) allowing confirmation as well as discovery of the heptapeptide's receptors. Ang-(1-7) elevates cAMP concentration
- alamandine_simple_molecule: level 1 if sa51 = 1 and sa30 = 1 or sa24 = 1; otherwise 0
   inputs: angiotensin_space_A_simple_molecule (activates), ACE2_cell (activates), angiotensin_space_1-7_simple_molecule_cell (activates)
   PMID 23446738, PMID 23446738
   Using mass spectrometry the authors identified alamandine as a product of the catalytic hydrolysis of the octapeptide Ala1-AngII (angiotensin A) by human ACE2. They demonstrate that alamandine can be formed in the rat heart after Ang-(1–7) perfusion with the use of selected reaction monitoring-mass spectrometry. This indicates that the cardiac tissue contains all necessary components to promote the decarboxylation of the Ang-(1–7) N-terminal aspartate amino acid residue. The sequence of alamandine is very similar to Ang-(1–7), differing only by the presence of an alanine residue in place of an
- ACE2,_space_soluble: level 1 if (sa43 = 1 or sa140 = 1) and sa30 = 1; otherwise 0
   inputs: ACE2_cell (activates), ADAM17 (activates), AGTR1_cell_active (activates)
   PMID 24227843, PMID 28512108, PMID 32333398
   ACE2, in particular its catalytic ectodomain, can be shed from cells into the circulation as soluble ACE2, an action mediated by the metalloprotease ADAM17, an activator of Notch pathway. PMID:32333398 ADAM17, the ACE2 sheddase, requires arginine and lysine residues within ACE2 amino acids 652 to 659 for receptor cleavage and competes with TMPRSS2 for ACE2 processing. PMID:24227843 Angiotensin II type 1 receptors promote ADAM17-mediated ACE2 shedding in the brain of hypertensive patients, leading to a loss in compensatory activity during neurogenic hypertension. PMID:28512108
- MAS1_cell_active: level 1 if sa77 = 1 and sa159 = 1 or sa77 = 1 and sa32 = 1 or sa77 = 1 and sa24 = 1; otherwise 0
   inputs: MAS1_cell (activates), AR234960_drug (activates), angiotensin_space_1-5_simple_molecule (activates), angiotensin_space_1-7_simple_molecule_cell (activates)
   PMID 29287092, PMID 27660028, PMID 27217404
   In support of this hypothesis we show that the non-peptide MAS agonist AR234960 increases both mRNA and protein levels of CTGF via ERK1/2 signaling in HEK293-MAS cells and adult human cardiac fibroblasts. PMID:29287092 Angiotensin-(1-5) [Ang-(1-5)], which is a metabolite of Angiotensin-(1-7) [Ang-(1-7)] catalyzed by angiotensin-converting enzyme (ACE), is a pentapeptide of the renin-angiotensin system (RAS). It has been reported that Ang-(1-7) and Ang-(1-9) stimulate the secretion of atrial natriuretic peptide (ANP) via Mas receptor (Mas R) and Ang II type 2 receptor (AT2R), respectively. The
- angiotensin_space_A_simple_molecule: level 1 if sa23 = 1; otherwise 0
   inputs: angiotensin_space_II_simple_molecule_cell (activates)
   PMID 17138938
   Chromatographic purification and structural analysis by matrix-assisted laser desorption/ionisation time-of-flight/time-of-flight (MALDI-TOF/TOF) revealed an angiotensin octapeptide with the sequence Ala-Arg-Val-Tyr-Ile-His-Pro-Phe, which differs from Ang II in Ala1 instead of Asp1. Des[Asp1]-[Ala1]-Ang II, in the following named Angiotensin A (Ang A), is most likely generated enzymatically. In the presence of mononuclear leukocytes, Ang II is converted to Ang A by decarboxylation of Asp1. PMID:17138938
- angiotensin_space_I_simple_molecule: level 1 if (sa136 = 1 or sa137 = 1) and sa34 = 1 or sa121 = 1 and sa29 = 1 or sa34 = 1 and sa71 = 1; otherwise 0
   inputs: AGT (activates), CTSD (activates), CTSG (activates), angiotensin_space_1-12_simple_molecule (activates), ACE_cell (activates), REN (activates)
   PMID 6172448, PMID 22490446, PMID 10585461
   Apart from Renin, several enzymes were found to cleave angiotensinogen into Ang-I, such as cathepsin D (CTSD), cathepsin G (CTSG), and tonins. PMID:30934934 A human neutrophil protease, initially termed neutral peptide-generating protease, has been shown to cleave angiotensin II directly from angiotensinogen and has been identified as leukocyte cathepsin G. When purified neutrophils were disrupted by nitrogen cavitation and fractionated by differential centrifugation, 44 and 24% of the angiotensin II-generating activity was in the lysosomal and undisrupted cell fractions, respectively. The ang
- aldosterone_simple_molecule: level 1 if sa140 = 1; otherwise 0
   inputs: AGTR1_cell_active (activates)
   PMID 1338730
   The role of the angiotensin I1 (AII) receptor subtypes on steroidogenesis was studied by examining the relationship between binding inhibition potency of the AI1 receptor subtype antagonists and their ability to inhibit aldosterone production in isolated adrenal glomerulosa cells. Incubation of the cells with AI1 resulted in the characteristic dose-dependent increase in aldosterone production. AT1 receptor antagonism inhibited the AII-induced aldosterone production, whereas AT2 receptor antagonism had no significant effect. The studies show that the actions of AI1 on intracellular signalling s
- angiotensin_space_1-7_simple_molecule_cell: level 1 if sa121 = 1 and sa39 = 1 or (sa100 = 1 or sa39 = 1) and sa22 = 1 or (sa30 = 1 or sa47 = 1) and sa23 = 1 or sa21 = 1 and sa39 = 1 or sa21 = 1 and sa48 = 1 or sa21 = 1 and sa120 = 1; otherwise 0
   inputs: angiotensin_space_1-12_simple_molecule (activates), MME_cell (activates), angiotensin_space_1-9_simple_molecule (activates), ACE_cell_active (activates), angiotensin_space_II_simple_molecule_cell (activates), ACE2_cell (activates), PRCP (activates), angiotensin_space_I_simple_molecule (activates), THOP1 (activates), PREP (activates)
   PMID 22490446, PMID 15283675, PMID 23392115, PMID 15283675, PMID 24041943, PMID 1310484
   The metabolism of Ang-(1-12) in renal cortical membranes also revealed the formation of Ang I; however, the main products were Ang-(1-7) and Ang-(1-4) at 129 and 310 fmol/mg/min protein (n=4), respectively. Neprilysin inhibition abolished these products and substantially reduced the overall metabolism of Ang-(1-12). Incubation of Ang-(1-12) with either human or mouse neprilysin revealed identical products. PMID:22490446 Ang (1–7) can be generated by the action of ACE2 on Ang II or by the metabolism of Ang (1–9) by ACE and NEP (MME) in CHO cells transfected with human ACE and MME. Ang (1–9) was
- angiotensin_space_II_simple_molecule_cell: level 1 if sa21 = 1 and sa122 = 1 or sa121 = 1 and sa122 = 1 or sa38 = 1 or sa21 = 1 and sa29 = 1 or sa21 = 1 and sa144 = 1; otherwise 0
   inputs: angiotensin_space_I_simple_molecule (activates), CMA1 (activates), angiotensin_space_1-12_simple_molecule (activates), S (activates), ACE_cell (activates), KLK1 (activates)
   PMID 2266130, PMID 22180785, PMID 16007097, PMID 19375596, PMID 10969042, PMID 6555043
   Although angiotensin II (Ang II)-forming enzymatic activity in the human left cardiac ventricle is minimally inhibited by angiotensin I (Ang I) converting enzyme inhibitors, over 75% of this activity is inhibited by serine proteinase inhibitors. The authors report the identification and characterization of the major Ang II-forming, neutral serine proteinase, from left ventricular tissues of the human heart. A 115,150-fold purification from human cardiac membranes yielded a purified protein with an Mr of 30,000 by sodium dodecyl sulfate-polyacrylamide gel electrophoresis. Based upon its amino-t
- viral_space_replication_space_cycle_phenotype: level 1 if csa5 = 1; otherwise 0
   inputs: ACE2-Spike_space_complex_complex (activates)
   PMID 32275855
   Recently, ACE2 was reported as an entry receptor for SARS-CoV-2. In this study, we present the crystal structure of the C-terminal domain of SARS-CoV-2 (SARS-CoV-2-CTD) spike (S) protein in complex with human ACE2 (hACE2), which reveals a hACE2-binding mode similar overall to that observed for SARS-CoV. PMID:32275855
- ENPEP_cell_active: level 1 if sa162 = 1 and sa161 = 0 or sa162 = 1 and sa44 = 0; otherwise 0
   inputs: ENPEP_cell (activates), QGC001_drug (inhibits), sex,_space_male_phenotype (inhibits)
   PMID 22710644, PMID 28174624
   We demonstrated here the antihypertensive effects of RB150, a prodrug of the specific and selective aminopeptidase A inhibitor, EC33, in spontaneously hypertensive rats, a model of human essential hypertension. PMID:22710644 Serum peptidases, such as angiotensin-converting enzyme (ACE), angiotensin-converting enzyme-2 (ACE2), neutral endopeptidase (NEP), aminopeptidase N (APN), and aminopeptidase A (APA), are important elements of the renin-angiotensin system (RAS). Dysregulation of these enzymes has been associated with hypertension and cardiovascular risk. In the present study, serum activit
- MAS1_cell: level 1 if sa195 = 0; otherwise 0
   inputs: aldosterone_simple_molecule (inhibits)
   PMID 31165585
   The aim of the study was to investigate whether aldosterone stimulation can modulate the intracellular RAS of immortalized human MCs by evaluating ANG-converting enzyme (ACE)/ANG II/ANG II receptor type 1 (AT1) and ANG-converting enzyme 2 (ACE2)/ANG (1-7)/MAS receptor axes. Aldosterone treatment decreased the protein expression of MAS receptor, but did not alter the expression or the catalytic activity of ACE2 and ANG (1-7) levels. Spironolactone modulated the localization of ANG II and AT1 receptor and decreased ANG (1-7) and MAS receptor levels. PMID:31165585
- platelet_space_aggregation_phenotype: level 1 if sa140 = 1; otherwise 0
   inputs: AGTR1_cell_active (activates)
   PMID 19834109
   Thrombin-induced platelet aggregation was dose-dependently inhibited in Agtr1(-/-) platelets compared with Agtr1(+/+) platelets, accompanied by the reduced expression and release of SDF-1alpha. PMID:19834109
- angiotensin_space_1-4_simple_molecule: level 1 if sa121 = 1 and sa39 = 1; otherwise 0
   inputs: angiotensin_space_1-12_simple_molecule (activates), MME_cell (activates)
   PMID 22490446
   The metabolism of Ang-(1-12) in renal cortical membranes also revealed the formation of Ang I; however, the main products were Ang-(1-7) and Ang-(1-4) at 129 and 310 fmol/mg/min protein (n=4), respectively. Neprilysin inhibition abolished these products and substantially reduced the overall metabolism of Ang-(1-12). Incubation of Ang-(1-12) with either human or mouse neprilysin revealed identical products. PMID:22490446
- angiotensin_space_IV_simple_molecule: level 1 if sa62 = 1 and sa65 = 1; otherwise 0
   inputs: angiotensin_space_III_simple_molecule (activates), ANPEP_space_ (activates)
   PMID 8876246
   Mice received Ang II intracerebroventricularly in the presence or absence of the aminopeptidase A (APA) inhibitor, EC33 (3-amino-4-thio-butyl sulfonate) or of the aminopeptidase N (APN) inhibitor, EC27 (2-amino-pentan-1,5-dithiol). Ang II and Ang III levels were evaluated from hypothalamus homogenates by HPLC. EC33 increased the half-life of Ang II 2.6-fold and completely blocked the formation of Ang III, whereas EC27 increased the half-life of Ang III 2.3-fold. These results demonstrate that APA and APN are involved in vivo in the metabolism of brain Ang II and Ang III, respectively. PMID:887
- fibrosis_phenotype: level 1 if sa140 = 1 or sa27 = 0 or sa25 = 0; otherwise 0
   inputs: AGTR1_cell_active (activates), MAS1_cell_active (inhibits), AGTR2_cell_active (inhibits)
   PMID 12754187, PMID 20581171, PMID 24463937
   In vitro, ANG II was a potent inducer of procollagen production in human lung fibroblasts via activation of the type 1 receptor and, at least in part, via the autocrine action of TGF-beta. ACE inhibitors and receptor antagonists, already widely used clinically, should be assessed as potential new therapies for fibrotic lung disease. PMID:12754187 MAS1 decreases fibroses in rats after angiotensin 1-7 treatment in bleomycin pre-treated rats. PMID:20581171 AGTR2 decreases fibrosis in rats after angiotensin 1-9 treatment. PMID:24463937
- LNPEP_cell_active: level 1 if sa152 = 1 and sa160 = 1 or sa152 = 1 and sa63 = 1; otherwise 0
   inputs: LNPEP_cell (activates), angiotensin_space_3-7_simple_molecule (activates), angiotensin_space_IV_simple_molecule (activates)
   PMID 30934934, PMID 11707427
   Ang-(3–7) is an angiotensin peptide that was shown to bind to AT4R, with lower affinity compared to Ang-IV, leading to important effects in the brain and kidney. PMID:30934934 The authors identify the AT4 receptor, by protein purification and peptide sequencing, to be insulin-regulated aminopeptidase (IRAP). HEK 293T cells transfected with IRAP exhibit typical AT4 receptor binding characteristics. PMID:11707427
- vasoconstriction_phenotype: level 1 if sa27 = 0 or sa156 = 0 or sa25 = 0 or sa140 = 1 or sa50 = 0; otherwise 0
   inputs: MAS1_cell_active (inhibits), LNPEP_cell_active (inhibits), AGTR2_cell_active (inhibits), AGTR1_cell_active (activates), MRGPRD_cell_active (inhibits)
   PMID 12829792, PMID 9493859, PMID 30404071, PMID 30404071, PMID 23446738
   Mas-deficient aortas lose their Ang-(1-7)-induced relaxation response. PMID:12829792 AngIV-binding at AT4 sites causes a vasodilatory effect probably via endothelial cell release of NO. Originally identified as endothelium-derived relaxing factor, NO is released by vascular endothelial cells and smooth muscle cells. NO release leads to an increase in cGMP production and vasodilation. PMID:9493859 AT2R is involved in vasodilatation and regulates pancreas development. PMID:30404071 ANG2 interaction with AT1R leads to vasoconstriction, cell growth, inflammation, fibrosis and oxidative stress. PMI